Pathway figure: Intrinsic changes in satellite cells and senescence and inflammation in the myogenic niche lead to alterations in key processes in myogenic differentiation
Paper: Ageing‐Associated Dysregulation of Myogenic Differentiation in Inclusion Body Myositis. Geert M. de Vries, et al. J Cachexia Sarcopenia Muscle. 2026 Jun;17(3). PMC13136076, F2
Candidate Homo sapiens genes, from OCR of the figure and alias matching: CTNNB1, IFNG, GADD45A, IRF7

Caption: Intrinsic changes in satellite cells and senescence and inflammation in the myogenic niche lead to alterations in key processes in myogenic differentiation. Fibro‐adipogenic progenitors (FAPs) and immune cells act as extrinsic regulators that negatively affect the myogenic niche through altered collagen deposition and secretion of pro‐inflammatory cytokines. In turn, these alterations influence processes in the satellite cell through activation of the NF‐κB pathway and dysregulation of the Notch and Wnt signalling pathways. Downstream effects include mitochondrial dysfunction, cellular senescence and altered expression of genes involved in myogenic proliferation and differentiation. Ultimately, these age‐ and inflammation‐associated changes disrupt the entire myogenic differentiation cascade
